# nucleotide binding oligomerization domain containing 1
Class: catalytic receptor
Family: NOD-like receptor family
Genes: human NOD1; mouse Nod1; rat Nod1

Ligands:
1. meso-DAP (agonist, non-selective; human)
2. ML130 (inhibitor, inhibition, selective; pIC50 6.2; human; PMID 22003428)